Transport (part 7 of 10)

ModelSEED model template for human. Each reaction is followed by the functional roles that bring it into a model.

H2O [inside] + ATP [inside] + phenazine-1-carboxylic acid [inside] => ADP [inside] + Phosphate [inside] + H+ [inside] + phenazine-1-carboxylic acid [outside] (rxn18867; gapfilling)
H2O [inside] + ATP [inside] + 2-hydroxy-5,10-diazaanthracene [inside] => ADP [inside] + Phosphate [inside] + H+ [inside] + 2-hydroxy-5,10-diazaanthracene [outside] (rxn18868; gapfilling)
H2O [inside] + ATP [inside] + Albaflavenone [inside] => ADP [inside] + Phosphate [inside] + H+ [inside] + Albaflavenone [outside] (rxn18869; gapfilling)
H2O [inside] + ATP [inside] + Fosfomycin [inside] => ADP [inside] + Phosphate [inside] + H+ [inside] + Fosfomycin [outside] (rxn18870; gapfilling)
H2O [inside] + ATP [inside] + piericidin A [inside] => ADP [inside] + Phosphate [inside] + H+ [inside] + piericidin A [outside] (rxn18871; gapfilling)
H2O [inside] + ATP [inside] + Thiolactomycin [inside] => ADP [inside] + Phosphate [inside] + H+ [inside] + Thiolactomycin [outside] (rxn18872; gapfilling)
H2O [inside] + ATP [inside] + myxothiazol [inside] => ADP [inside] + Phosphate [inside] + H+ [inside] + myxothiazol [outside] (rxn18873; gapfilling)
H2O [inside] + ATP [inside] + polymyxin B1 [inside] => ADP [inside] + Phosphate [inside] + H+ [inside] + polymyxin B1 [outside] (rxn18874; gapfilling)
H2O [inside] + ATP [inside] + Borrelidin [inside] => ADP [inside] + Phosphate [inside] + H+ [inside] + Borrelidin [outside] (rxn18875; gapfilling)
H2O [inside] + ATP [inside] + Tetracycline [inside] => ADP [inside] + Phosphate [inside] + H+ [inside] + Tetracycline [outside] (rxn18876; gapfilling)
H2O [inside] + ATP [inside] + amiclenomycin [inside] => ADP [inside] + Phosphate [inside] + H+ [inside] + amiclenomycin [outside] (rxn18877; gapfilling)
H2O [inside] + ATP [inside] + penem CGP31608 [inside] => ADP [inside] + Phosphate [inside] + H+ [inside] + penem CGP31608 [outside] (rxn18878; gapfilling)
H2O [inside] + ATP [inside] + Cefradine [inside] => ADP [inside] + Phosphate [inside] + H+ [inside] + Cefradine [outside] (rxn18879; gapfilling)
H2O [inside] + ATP [inside] + fosmidomycin [inside] => ADP [inside] + Phosphate [inside] + H+ [inside] + fosmidomycin [outside] (rxn18880; gapfilling)
H2O [inside] + ATP [inside] + PA155A [inside] => ADP [inside] + Phosphate [inside] + H+ [inside] + PA155A [outside] (rxn18881; gapfilling)
H2O [inside] + ATP [inside] + Dihydrokalafungin [inside] => ADP [inside] + Phosphate [inside] + H+ [inside] + Dihydrokalafungin [outside] (rxn18882; gapfilling)
H2O [inside] + ATP [inside] + DAOC [inside] => ADP [inside] + Phosphate [inside] + H+ [inside] + DAOC [outside] (rxn18885; gapfilling)
H2O [inside] + ATP [inside] + (R)-1-(threo-4-Hydroxy-L-3,6-diaminohexanoic acid)-6-[L-2-(2-amino-1,4,5,6-tetrahydro-4-pyrimidinyl)glycine]viomycin [inside] => ADP [inside] + Phosphate [inside] + H+ [inside] + (R)-1-(threo-4-Hydroxy-L-3,6-diaminohexanoic acid)-6-[L-2-(2-amino-1,4,5,6-tetrahydro-4-pyrimidinyl)glycine]viomycin [outside] (rxn18886; gapfilling)
H2O [inside] + ATP [inside] + Hygromycin B [inside] => ADP [inside] + Phosphate [inside] + H+ [inside] + Hygromycin B [outside] (rxn18887; gapfilling)
H2O [inside] + ATP [inside] + Flavomycin [inside] => ADP [inside] + Phosphate [inside] + H+ [inside] + Flavomycin [outside] (rxn18888; gapfilling)
H2O [inside] + ATP [inside] + Romicil [inside] => ADP [inside] + Phosphate [inside] + H+ [inside] + Romicil [outside] (rxn18889; gapfilling)
H2O [inside] + ATP [inside] + Rifamycin B [inside] => ADP [inside] + Phosphate [inside] + H+ [inside] + Rifamycin B [outside] (rxn18890; gapfilling)
H2O [inside] + ATP [inside] + Streptomycin [inside] => ADP [inside] + Phosphate [inside] + H+ [inside] + Streptomycin [outside] (rxn18891; gapfilling)
H2O [inside] + ATP [inside] + 1-(L-threo-3,6-diamino-4-hydroxyhexanoic acid)viomycin [inside] => ADP [inside] + Phosphate [inside] + H+ [inside] + 1-(L-threo-3,6-diamino-4-hydroxyhexanoic acid)viomycin [outside] (rxn18892; gapfilling)
H2O [inside] + ATP [inside] + (R)-6-[L-2-(2-amino-1,4,5,6-tetrahydro-4-pyrimidinyl)glycine]viomycin [inside] => ADP [inside] + Phosphate [inside] + H+ [inside] + (R)-6-[L-2-(2-amino-1,4,5,6-tetrahydro-4-pyrimidinyl)glycine]viomycin [outside] (rxn18893; gapfilling)
H2O [inside] + ATP [inside] + Tylosin [inside] => ADP [inside] + Phosphate [inside] + H+ [inside] + Tylosin [outside] (rxn18894; gapfilling)
H2O [inside] + ATP [inside] + Viomycin [inside] => ADP [inside] + Phosphate [inside] + H+ [inside] + Viomycin [outside] (rxn18897; gapfilling)
H2O [inside] + ATP [inside] + Fatty-Acyl-CoA [inside] <=> ADP [inside] + Phosphate [inside] + H+ [inside] + Fatty-Acyl-CoA [outside] (rxn18899; gapfilling)
H2O [inside] + ATP [inside] + Behenoyl-CoA [inside] => ADP [inside] + Phosphate [inside] + H+ [inside] + Behenoyl-CoA [outside] (rxn18900; gapfilling)
H2O [inside] + ATP [inside] + Lignoceroyl-CoA [inside] => ADP [inside] + Phosphate [inside] + H+ [inside] + Lignoceroyl-CoA [outside] (rxn18901; gapfilling)
H2O [inside] + ATP [inside] + Icosanoyl-CoA [inside] => ADP [inside] + Phosphate [inside] + H+ [inside] + Icosanoyl-CoA [outside] (rxn18902; gapfilling)
H2O [inside] + ATP [inside] + cerotoyl-CoA [inside] => ADP [inside] + Phosphate [inside] + H+ [inside] + cerotoyl-CoA [outside] (rxn18903; gapfilling)
H2O [inside] + ATP [inside] + Palmitoyl-CoA [inside] => ADP [inside] + Phosphate [inside] + H+ [inside] + Palmitoyl-CoA [outside] (rxn18904; gapfilling)
H2O [inside] + ATP [inside] + strcoa [inside] => ADP [inside] + Phosphate [inside] + H+ [inside] + strcoa [outside] (rxn18905; gapfilling)
H2O [inside] + ATP [inside] + Myristoyl-CoA [inside] => ADP [inside] + Phosphate [inside] + H+ [inside] + Myristoyl-CoA [outside] (rxn18906; gapfilling)
H2O [inside] + ATP [inside] + alpha-Factor [inside] <=> ADP [inside] + Phosphate [inside] + H+ [inside] + alpha-Factor [outside] (rxn18907; gapfilling)
H2O [inside] + ATP [inside] + Cl- [inside] => ADP [inside] + Phosphate [inside] + H+ [inside] + Cl- [outside] (rxn18908; gapfilling)
H2O [inside] + ATP [inside] + Ag [inside] => ADP [inside] + Phosphate [inside] + H+ [inside] + Ag [outside] (rxn18909; gapfilling)
H2O [inside] + ATP [inside] + 2 K+ [outside] + 3 Na+ [inside] => ADP [inside] + Phosphate [inside] + H+ [inside] + 2 K+ [inside] + 3 Na+ [outside] (rxn18910; gapfilling)
Choline [outside] + Na+ [outside] <=> Choline [inside] + Na+ [inside] (rxn19034; gapfilling)
Acetylcholine [outside] <=> Acetylcholine [inside] (rxn19035; gapfilling)
Formate [inside] + 2 H+ [outside] + Menaquinones [outside] <=> CO2 [inside] + H+ [inside] + Menaquinols [outside] (rxn19717; gapfilling)
O2 [inside] + 4 H+ [inside] + 2 Menaquinols [inside] <=> 2 H2O [inside] + 4 H+ [outside] + 2 Menaquinones [inside] (rxn22486; gapfilling)
Phosphoenolpyruvate [inside] + 2-amino-4-O-(2-amino-2-deoxy-beta-D-glucopyranosyl)-2-deoxy-beta-D-glucopyranose [outside] <=> Pyruvate [inside] + beta-D-glucosaminyl-(1->4)-beta-D-glucosamine-6-phosphate [inside] (rxn23061; gapfilling)
Phosphoenolpyruvate [inside] + N-Acetyl-D-glucosamine [outside] <=> Pyruvate [inside] + N-Acetyl-D-glucosamine 6-phosphate [inside] (rxn23064; gapfilling)
Phosphoenolpyruvate [inside] + N-Acetyl-beta-D-glucosamine [outside] <=> Pyruvate [inside] + N-Acetyl-D-glucosamine 6-phosphate [inside] (rxn23065; gapfilling)
2 Fe+2 [outside] <=> 2 Fe+2 [inside] (rxn25583; gapfilling)
Fe(II)-NA [outside] <=> Fe(II)-NA [inside] (rxn25598; gapfilling)
H+ [inside] + Na+ [inside] + Carboxylated-Biotinylated-MadF-Proteins [inside] <=> CO2 [inside] + Na+ [outside] + Biotinylated-MadF-Proteins [inside] (rxn25832; gapfilling)
Phosphoenolpyruvate [inside] + N-Acetylmuramate [outside] <=> Pyruvate [inside] + N-Acetyl-beta-muramate 6-phosphate [inside] (rxn25991; gapfilling)
H+ [outside] + Nitrate [inside] + Menaquinols [inside] <=> H2O [inside] + Nitrite [inside] + Menaquinones [inside] (rxn26054; gapfilling)
2 H+ [inside] + H2 [outside] + Menaquinones [inside] <=> 2 H+ [outside] + Menaquinols [inside] (rxn26158; gapfilling)
O2 [inside] + 4 H+ [inside] + 2 Ubiquinols [inside] <=> 2 H2O [inside] + 4 H+ [outside] + 2 Ubiquinones [inside] (rxn26291; gapfilling)
H+ [inside] + Sucrose [inside] + Protein-3-phospho-L-histidines [outside] <=> 6-Phosphosucrose [outside] + Protein-Histidines [outside] (rxn27257; gapfilling)
Phosphoenolpyruvate [inside] + Chitobiose [outside] <=> Pyruvate [inside] + chitobiose-6-phosphate [inside] (rxn27342; gapfilling)
Phosphoenolpyruvate [inside] + D-Mannitol [outside] <=> Pyruvate [inside] + D-mannitol, 1-(dihydrogenphosphate) [inside] (rxn27343; gapfilling)
Phosphoenolpyruvate [inside] + beta-D-Glucose [outside] <=> Pyruvate [inside] + beta-D-Glucose 6-phosphate [inside] (rxn27344; gapfilling)
Phosphoenolpyruvate [inside] + GLUM [outside] <=> Pyruvate [inside] + D-Glucosamine phosphate [inside] (rxn27345; gapfilling)
Fe-siderophores [outside] <=> Fe-siderophores [inside] (rxn27346; gapfilling)
Carnitine [outside] + O-Acyl-L-Carnitines [inside] <=> Carnitine [inside] + O-Acyl-L-Carnitines [outside] (rxn27347; gapfilling)
H+ [outside] + Purine [outside] <=> H+ [inside] + Purine [inside] (rxn27354; gapfilling)
Phosphoenolpyruvate [inside] <=> Phosphoenolpyruvate [outside] (rxn27360; gapfilling)
L-Glutamate [inside] + Cystine [outside] <=> L-Glutamate [outside] + Cystine [inside] (rxn27361; gapfilling)
Formate [inside] + Oxalate [outside] <=> Formate [outside] + Oxalate [inside] (rxn27362; gapfilling)
NADH [inside] + H+ [inside] + Na+ [inside] + Ubiquinones [inside] <=> NAD [inside] + Na+ [outside] + Ubiquinols [inside] (rxn27363; gapfilling)
L-Ascorbate [inside] + Fe+3 [outside] => 2 H+ [inside] + Ascorbate radical [inside] + Fe+2 [outside] (rxn27371; gapfilling)
H+ [outside] + Cadaverine [outside] <=> H+ [inside] + Cadaverine [inside] (rxn27376; gapfilling)
Na+ [outside] + 2,3-Dioxo-L-gulonate [outside] <=> Na+ [inside] + 2,3-Dioxo-L-gulonate [inside] (rxn27377; gapfilling)
L-Arginine [inside] + L-Glutamine [outside] <=> L-Arginine [outside] + L-Glutamine [inside] (rxn27379; gapfilling)
H2O [inside] + ATP [inside] + 1-(9Z-hexadecenoyl)-glycero-3-phosphate [inside] => ADP [inside] + Phosphate [inside] + H+ [inside] + 1-(9Z-hexadecenoyl)-glycero-3-phosphate [outside] (rxn27583; gapfilling)
H2O [inside] + ATP [inside] + 1-18:1(9Z)-2-18:1(9Z)-phosphatidylglycerophosphate [inside] => ADP [inside] + Phosphate [inside] + H+ [inside] + 1-18:1(9Z)-2-18:1(9Z)-phosphatidylglycerophosphate [outside] (rxn27584; gapfilling)
H2O [inside] + ATP [inside] + Fatty-Acyl-CoA [inside] <=> ADP [inside] + Phosphate [inside] + H+ [outside] + Fatty-Acyl-CoA [outside] (rxn27592; gapfilling)
H2O [inside] + ATP [inside] + Butyryl-CoA [inside] => ADP [inside] + Phosphate [inside] + H+ [outside] + Butyryl-CoA [outside] (rxn27593; gapfilling)
H2O [inside] + ATP [inside] + Decanoyl-CoA [inside] => ADP [inside] + Phosphate [inside] + H+ [outside] + Decanoyl-CoA [outside] (rxn27594; gapfilling)
H2O [inside] + ATP [inside] + Octanoyl-CoA [inside] => ADP [inside] + Phosphate [inside] + H+ [outside] + Octanoyl-CoA [outside] (rxn27595; gapfilling)
H2O [inside] + ATP [inside] + cerotoyl-CoA [inside] => ADP [inside] + Phosphate [inside] + H+ [outside] + cerotoyl-CoA [outside] (rxn27596; gapfilling)
H2O [inside] + ATP [inside] + 2-carboxyl-cerotoyl-CoA [inside] => ADP [inside] + Phosphate [inside] + H+ [outside] + 2-carboxyl-cerotoyl-CoA [outside] (rxn27597; gapfilling)
H2O [inside] + ATP [inside] + Lauroyl-CoA [inside] => ADP [inside] + Phosphate [inside] + H+ [outside] + Lauroyl-CoA [outside] (rxn27598; gapfilling)
H2O [inside] + ATP [inside] + Palmitoyl-CoA [inside] => ADP [inside] + Phosphate [inside] + H+ [outside] + Palmitoyl-CoA [outside] (rxn27599; gapfilling)
H2O [inside] + ATP [inside] + strcoa [inside] => ADP [inside] + Phosphate [inside] + H+ [outside] + strcoa [outside] (rxn27600; gapfilling)
H2O [inside] + ATP [inside] + Myristoyl-CoA [inside] => ADP [inside] + Phosphate [inside] + H+ [outside] + Myristoyl-CoA [outside] (rxn27601; gapfilling)
H2O [inside] + ATP [inside] + Ca2+ [inside] => ADP [inside] + Phosphate [inside] + Ca2+ [outside] + H+ [outside] (rxn27614; gapfilling)
H2O [inside] + ATP [inside] + Ferric-Hydroxamate-Complexes [outside] <=> ADP [inside] + Phosphate [inside] + H+ [inside] + Ferric-Hydroxamate-Complexes [inside] (rxn27627; gapfilling)
H2O [inside] + ATP [inside] + Peptides [outside] <=> ADP [inside] + Phosphate [inside] + H+ [inside] + Peptides [inside] (rxn27632; gapfilling)
H2O [inside] + ATP [inside] + Alkylphosphonates [outside] <=> ADP [inside] + Phosphate [inside] + H+ [inside] + Alkylphosphonates [inside] (rxn27633; gapfilling)
H2O [inside] + ATP [inside] + Aliphatic-Sulfonates [outside] <=> ADP [inside] + Phosphate [inside] + H+ [inside] + Aliphatic-Sulfonates [inside] (rxn27637; gapfilling)
H2O [inside] + ATP [inside] + DIPEPTIDES [outside] <=> ADP [inside] + Phosphate [inside] + H+ [inside] + DIPEPTIDES [inside] (rxn27639; gapfilling)
EG11489-MONOMER [inside] <=> EG11489-MONOMER [outside] (rxn28303; gapfilling)
Neu5Ac [outside] <=> Neu5Ac [inside] (rxn28539; gapfilling)
Cbl [outside] <=> Cbl [inside] (rxn28561; gapfilling)
Carbohydrates [outside] <=> Carbohydrates [inside] (rxn28565; gapfilling)
Levan n [outside] <=> Levan n [inside] (rxn28567; gapfilling)
6G-kestotriose [outside] <=> 6G-kestotriose [inside] (rxn28568; gapfilling)
alpha-D-Galactose [outside] <=> alpha-D-Galactose [inside] (rxn28569; gapfilling)
alpha-D-Glucose [outside] <=> alpha-D-Glucose [inside] (rxn28570; gapfilling)
alpha-Maltose [outside] <=> alpha-Maltose [inside] (rxn28571; gapfilling)
beta-D-Fructose [outside] <=> beta-D-Fructose [inside] (rxn28572; gapfilling)
1,6-kestotetraose [outside] <=> 1,6-kestotetraose [inside] (rxn28573; gapfilling)
Melitose [outside] <=> Melitose [inside] (rxn28574; gapfilling)
N-Acetyl-beta-D-galactosamine [outside] <=> N-Acetyl-beta-D-galactosamine [inside] (rxn28575; gapfilling)
Xylobiose [outside] <=> Xylobiose [inside] (rxn28576; gapfilling)
(+)-Xylose [outside] <=> (+)-Xylose [inside] (rxn28577; gapfilling)
6G,6-kestotetraose [outside] <=> 6G,6-kestotetraose [inside] (rxn28579; gapfilling)
L-Iditol [outside] <=> L-Iditol [inside] (rxn28580; gapfilling)
D-Lyxulose [outside] <=> D-Lyxulose [inside] (rxn28582; gapfilling)
beta-D-Glucose [outside] <=> beta-D-Glucose [inside] (rxn28584; gapfilling)
Maltose [outside] <=> Maltose [inside] (rxn28586; gapfilling)
N-Acetyl-alpha-D-glucosamine 1-phosphate [outside] <=> N-Acetyl-alpha-D-glucosamine 1-phosphate [inside] (rxn28591; gapfilling)
N-Acetyl-beta-D-glucosamine [outside] <=> N-Acetyl-beta-D-glucosamine [inside] (rxn28592; gapfilling)
alpha-D-Xylose [outside] <=> alpha-D-Xylose [inside] (rxn28596; gapfilling)
Fe(III)dicitrate [outside] <=> Fe(III)dicitrate [inside] (rxn28597; gapfilling)
Ferrichrome [outside] <=> Ferrichrome [inside] (rxn28599; gapfilling)
coprogen [outside] <=> coprogen [inside] (rxn28601; gapfilling)
ferric 2,3-dihydroxybenzoylserine [outside] <=> ferric 2,3-dihydroxybenzoylserine [inside] (rxn28603; gapfilling)
H+ [outside] + Inosine [inside] <=> H+ [inside] + Inosine [outside] (rxn28604; gapfilling)
Long-Chain-Fatty-Acids [outside] <=> Long-Chain-Fatty-Acids [inside] (rxn28605; gapfilling)
Oleate [outside] <=> Oleate [inside] (rxn28606; gapfilling)
Unspecified-Ion-Or-Solute [outside] <=> Unspecified-Ion-Or-Solute [inside] (rxn28607; gapfilling)
H+ [outside] + Guanosine [inside] <=> H+ [inside] + Guanosine [outside] (rxn28613; gapfilling)
Hydrophilic-Solute-Or-Ion-LT-600Da [outside] <=> Hydrophilic-Solute-Or-Ion-LT-600Da [inside] (rxn28616; gapfilling)
Mono-Di-And-Tri-Saccharides-LT-600Da [outside] <=> Mono-Di-And-Tri-Saccharides-LT-600Da [inside] (rxn28617; gapfilling)
Na+ [outside] + Drugs [inside] <=> Na+ [inside] + Drugs [outside] (rxn28618; gapfilling)
H+ [outside] + Cycloserine [outside] <=> H+ [inside] + Cycloserine [inside] (rxn28671; gapfilling)
H+ [outside] + alpha-L-arabinopyranose [outside] <=> H+ [inside] + alpha-L-arabinopyranose [inside] (rxn29024; gapfilling)
Succinate [inside] + L-Aspartate [outside] <=> Succinate [outside] + L-Aspartate [inside] (rxn29025; gapfilling)
3 H+ [outside] + C4-dicarboxylates [outside] <=> 3 H+ [inside] + C4-dicarboxylates [inside] (rxn29027; gapfilling)
H+ [outside] + Nucleosides [outside] <=> H+ [inside] + Nucleosides [inside] (rxn29031; gapfilling)
H+ [outside] + L-Rhamnose [outside] <=> H+ [inside] + L-Rhamnose [inside] (rxn29044; gapfilling)
L-Glutamate [outside] + 2 Na+ [outside] <=> L-Glutamate [inside] + 2 Na+ [inside] (rxn29048; gapfilling)
Ni2+ [outside] <=> Ni2+ [inside] (rxn29057; gapfilling)
O-Antigens [inside] <=> O-Antigens [outside] (rxn29059; gapfilling)
Phosphoenolpyruvate [inside] + beta-Cellobiose [outside] <=> Pyruvate [inside] + cellobiose 6-phoshate [inside] (rxn29063; gapfilling)
Phosphoenolpyruvate [inside] + D-Fructose [outside] => Pyruvate [inside] + D-fructose-1-phosphate [inside] (rxn29064; gapfilling)
Phosphoenolpyruvate [inside] + D-Fructose [outside] => Pyruvate [inside] + beta-D-Fructose 6-phosphate [inside] (rxn29066; gapfilling)
L-Glutamate [outside] + 2 H+ [outside] <=> L-Glutamate [inside] + 2 H+ [inside] (rxn29068; gapfilling)
Phosphoenolpyruvate [inside] + MANNOSE [outside] <=> Pyruvate [inside] + D-mannose-6-phosphate [inside] (rxn29069; gapfilling)
Phosphoenolpyruvate [inside] + Sorbitol [outside] <=> Pyruvate [inside] + D-glucitol 6-phosphate [inside] (rxn29070; gapfilling)
H+ [outside] + L-Fucose [outside] <=> H+ [inside] + L-Fucose [inside] (rxn29075; gapfilling)
Peptide-Antibiotics [outside] <=> Peptide-Antibiotics [inside] (rxn29078; gapfilling)
H+ [outside] + beta D-Galactose [outside] <=> H+ [inside] + beta D-Galactose [inside] (rxn29080; gapfilling)
Citrulline [inside] <=> Citrulline [outside] (rxn29082; gapfilling)
H+ [outside] + 2-Aminobutan-4-olide [inside] <=> H+ [inside] + 2-Aminobutan-4-olide [outside] (rxn29089; gapfilling)
H+ [outside] + Neu5Ac [outside] <=> H+ [inside] + Neu5Ac [inside] (rxn29090; gapfilling)
H+ [outside] + alpha-D-Xylose [outside] <=> H+ [inside] + alpha-D-Xylose [inside] (rxn29094; gapfilling)
Phosphate [inside] + beta-D-Glucose 6-phosphate [outside] <=> Phosphate [outside] + beta-D-Glucose 6-phosphate [inside] (rxn29095; gapfilling)
H+ [outside] + GLUCURONATE [outside] <=> H+ [inside] + GLUCURONATE [inside] (rxn29096; gapfilling)
H+ [outside] + alpha-L-arabinopyranose [inside] <=> H+ [inside] + alpha-L-arabinopyranose [outside] (rxn29097; gapfilling)
H+ [outside] + fosmidomycin [inside] <=> H+ [inside] + fosmidomycin [outside] (rxn29098; gapfilling)
H+ [outside] + Drugs [inside] <=> H+ [inside] + Drugs [outside] (rxn29099; gapfilling)
L-Lysine [outside] + Cadaverine [inside] <=> L-Lysine [inside] + Cadaverine [outside] (rxn29100; gapfilling)
H2O [inside] + ATP [inside] + Arsenate [inside] => ADP [inside] + Phosphate [inside] + H+ [inside] + Arsenate [outside] (rxn29101; gapfilling)
H+ [outside] + FRUCTURONATE [outside] <=> H+ [inside] + FRUCTURONATE [inside] (rxn29102; gapfilling)
Ag [inside] <=> Ag [outside] (rxn29104; gapfilling)
Drugs [inside] <=> Drugs [outside] (rxn29105; gapfilling)
Na+ [outside] + Melibiose [outside] <=> Na+ [inside] + Melibiose [inside] (rxn29106; gapfilling)
Melibiose [outside] + Li+ [outside] <=> Melibiose [inside] + Li+ [inside] (rxn29107; gapfilling)
H+ [outside] + Glucuronides [outside] <=> H+ [inside] + Glucuronides [inside] (rxn29108; gapfilling)
POLYPEPTIDE [inside] <=> POLYPEPTIDE [outside] (rxn29109; gapfilling)
Glucarate [outside] <=> Glucarate [inside] (rxn29111; gapfilling)
H2O [inside] + ATP [inside] + N-Acetyl-beta-D-glucosamine [inside] => ADP [inside] + Phosphate [inside] + H+ [inside] + N-Acetyl-beta-D-glucosamine [outside] (rxn29114; gapfilling)
PM [outside] <=> PM [inside] (rxn29116; gapfilling)
H2O [inside] + ATP [inside] + Macrolide-Antibiotics [inside] <=> ADP [inside] + Phosphate [inside] + H+ [inside] + Macrolide-Antibiotics [outside] (rxn29118; gapfilling)
H+ [outside] + GlcNAc-1,6-anhMurNAc-L-Ala-gamma-D-Glu-DAP-D-Ala [outside] <=> H+ [inside] + GlcNAc-1,6-anhMurNAc-L-Ala-gamma-D-Glu-DAP-D-Ala [inside] (rxn29119; gapfilling)
H+ [outside] + 4-Hydroxybenzoate [inside] <=> H+ [inside] + 4-Hydroxybenzoate [outside] (rxn29120; gapfilling)
H+ [outside] + beta-L-lyxopyranose [outside] <=> H+ [inside] + beta-L-lyxopyranose [inside] (rxn29121; gapfilling)
BIOT [outside] <=> BIOT [inside] (rxn29122; gapfilling)
H+ [outside] + N-acetyl-beta-D-glucosamine(anhydrous)-N-acetylmuramate [outside] <=> H+ [inside] + N-acetyl-beta-D-glucosamine(anhydrous)-N-acetylmuramate [inside] (rxn29123; gapfilling)
H+ [outside] + As(III) [inside] <=> H+ [inside] + As(III) [outside] (rxn29124; gapfilling)
Aromatic-Amino-Acids [inside] <=> Aromatic-Amino-Acids [outside] (rxn29125; gapfilling)
H+ [outside] + TRIPEPTIDES [outside] <=> H+ [inside] + TRIPEPTIDES [inside] (rxn29136; gapfilling)
partially N-deacetylated poly-beta-1,6-N-acetyl-D-glucosamine [inside] <=> partially N-deacetylated poly-beta-1,6-N-acetyl-D-glucosamine [outside] (rxn29144; gapfilling)
Undecaprenyl phosphate alpha-L-Ara4N [inside] <=> Undecaprenyl phosphate alpha-L-Ara4N [outside] (rxn29145; gapfilling)
(R)-Lipoic acid [outside] <=> (R)-Lipoic acid [inside] (rxn29146; gapfilling)
Cu(I) [inside] <=> Cu(I) [outside] (rxn29147; gapfilling)
Cobinamide [outside] <=> Cobinamide [inside] (rxn29150; gapfilling)
GlcNAc-(1->4)-MurNAc-pentapeptide-diphosphoundecaprenol [inside] <=> GlcNAc-(1->4)-MurNAc-pentapeptide-diphosphoundecaprenol [outside] (rxn29153; gapfilling)
H+ [outside] + DIPEPTIDES [outside] <=> H+ [inside] + DIPEPTIDES [inside] (rxn29154; gapfilling)
Chitobiose [outside] <=> Chitobiose [inside] (rxn29180; gapfilling)
Phosphoenolpyruvate [inside] + N-acetyl-beta-D-mannosamine [outside] <=> Pyruvate [inside] + N-Acetylmannosamine 6-phosphate [inside] (rxn29181; gapfilling)
1-Deoxy-D-xylulose [outside] <=> 1-Deoxy-D-xylulose [inside] (rxn29182; gapfilling)
2,3-Dihydroxy-N-benzoyl-L-serine [inside] <=> 2,3-Dihydroxy-N-benzoyl-L-serine [outside] (rxn29183; gapfilling)
H+ [outside] + 4-aminobenzoyl-glutamate [outside] <=> H+ [inside] + 4-aminobenzoyl-glutamate [inside] (rxn29184; gapfilling)
(2R,4S)-2-methyl-2,3,3,4-tetrahydroxytetrahydrofuran [inside] <=> (2R,4S)-2-methyl-2,3,3,4-tetrahydroxytetrahydrofuran [outside] (rxn29185; gapfilling)
H2O [inside] + ATP [inside] + (2R,4S)-2-methyl-2,3,3,4-tetrahydroxytetrahydrofuran [outside] => ADP [inside] + Phosphate [inside] + H+ [inside] + (2R,4S)-2-methyl-2,3,3,4-tetrahydroxytetrahydrofuran [inside] (rxn29186; gapfilling)
5-Methylthio-D-ribose [inside] <=> 5-Methylthio-D-ribose [outside] (rxn29189; gapfilling)
Toxopyrimidine [outside] <=> Toxopyrimidine [inside] (rxn29190; gapfilling)
Dimethylbenzimidazole [inside] <=> Dimethylbenzimidazole [outside] (rxn29191; gapfilling)
4-Methyl-5--2-hydroxyethyl-thiazole [inside] <=> 4-Methyl-5--2-hydroxyethyl-thiazole [outside] (rxn29192; gapfilling)
Hydracrylic acid [inside] <=> Hydracrylic acid [outside] (rxn29193; gapfilling)
Nucleosides [inside] <=> Nucleosides [outside] (rxn29195; gapfilling)
ApppA [outside] <=> ApppA [inside] (rxn29198; gapfilling)
Acetyl-maltose [inside] <=> Acetyl-maltose [outside] (rxn29214; gapfilling)
d-biotin d-sulfoxide [inside] <=> d-biotin d-sulfoxide [outside] (rxn29215; gapfilling)
H2O [inside] + ATP [inside] + Glycerol 2-phosphate [outside] <=> ADP [inside] + Phosphate [inside] + H+ [inside] + Glycerol 2-phosphate [inside] (rxn29217; gapfilling)
H2O [inside] + ATP [inside] + Selenate [outside] => ADP [inside] + Phosphate [inside] + H+ [inside] + Selenate [inside] (rxn29218; gapfilling)
H2O [inside] + ATP [inside] + Selenite [outside] => ADP [inside] + Phosphate [inside] + H+ [inside] + Selenite [inside] (rxn29219; gapfilling)
Selenocysteine [outside] <=> Selenocysteine [inside] (rxn29220; gapfilling)
N-Ribosylnicotinamide [outside] <=> N-Ribosylnicotinamide [inside] (rxn29221; gapfilling)
2 H+ [outside] + Drugs [inside] <=> 2 H+ [inside] + Drugs [outside] (rxn29225; gapfilling)
F- [inside] <=> F- [outside] (rxn29228; gapfilling)
Succinate [inside] + (S,S)-Tartaric acid [outside] <=> Succinate [outside] + (S,S)-Tartaric acid [inside] (rxn29229; gapfilling)
Phosphate [outside] + beta-D-Fructose 6-phosphate [inside] <=> Phosphate [inside] + beta-D-Fructose 6-phosphate [outside] (rxn29231; gapfilling)
Phosphate [outside] + D-mannose-6-phosphate [inside] <=> Phosphate [inside] + D-mannose-6-phosphate [outside] (rxn29232; gapfilling)
H2O [inside] + ATP [inside] + Sulfate [outside] <=> ADP [inside] + Phosphate [inside] + Sulfate [inside] + H+ [outside] (rxn29239; gapfilling)
L-Glutamate [inside] + L-Malate [outside] <=> L-Glutamate [outside] + L-Malate [inside] (rxn29243; gapfilling)
beta-D-Glucose 6-phosphate [outside] <=> beta-D-Glucose 6-phosphate [inside] (rxn29246; gapfilling)
RIBOSE [outside] <=> RIBOSE [inside] (rxn29247; gapfilling)
beta-D-Ribofuranose [outside] <=> beta-D-Ribofuranose [inside] (rxn29249; gapfilling)
Ribose [outside] <=> Ribose [inside] (rxn29250; gapfilling)
Multidrug [outside] <=> Multidrug [inside] (rxn29251; gapfilling)
Metal-Ions [outside] <=> Metal-Ions [inside] (rxn29252; gapfilling)
H+ [outside] + Na+ [outside] <=> H+ [inside] + Na+ [inside] (rxn29253; gapfilling)
H+ [inside] + Cations [outside] <=> H+ [outside] + Cations [inside] (rxn29255; gapfilling)
H+ [inside] + Fe+3 [outside] <=> H+ [outside] + Fe+3 [inside] (rxn29260; gapfilling)
Mn2+ [outside] + H+ [inside] <=> Mn2+ [inside] + H+ [outside] (rxn29262; gapfilling)
H+ [inside] + Trimethylsulfonium [outside] <=> H+ [outside] + Trimethylsulfonium [inside] (rxn29263; gapfilling)
OLIGOPEPTIDES [outside] <=> OLIGOPEPTIDES [inside] (rxn29264; gapfilling)
Lipid [outside] <=> Lipid [inside] (rxn29317; gapfilling)
Nucleotides [outside] <=> Nucleotides [inside] (rxn29319; gapfilling)
cAMP [outside] <=> cAMP [inside] (rxn29322; gapfilling)
CTP [outside] <=> CTP [inside] (rxn29325; gapfilling)
dCTP [outside] <=> dCTP [inside] (rxn29329; gapfilling)
dUDP [outside] <=> dUDP [inside] (rxn29332; gapfilling)
dUTP [outside] <=> dUTP [inside] (rxn29334; gapfilling)
dTDP [outside] <=> dTDP [inside] (rxn29338; gapfilling)
UTP [outside] <=> UTP [inside] (rxn29342; gapfilling)
an alcohol group [outside] <=> an alcohol group [inside] (rxn29343; gapfilling)
Purine [outside] <=> Purine [inside] (rxn29344; gapfilling)
Acids [outside] <=> Acids [inside] (rxn29345; gapfilling)
12-Oxo-9(Z)-dodecenoic acid [outside] <=> 12-Oxo-9(Z)-dodecenoic acid [inside] (rxn29346; gapfilling)
Traumatin [outside] <=> Traumatin [inside] (rxn29347; gapfilling)
13(S)-HPODE [outside] <=> 13(S)-HPODE [inside] (rxn29348; gapfilling)
18-Hydroxyoleate [outside] <=> 18-Hydroxyoleate [inside] (rxn29349; gapfilling)
18-Oxooleate [outside] <=> 18-Oxooleate [inside] (rxn29350; gapfilling)
4-methylthio 2-oxobutyrate [outside] <=> 4-methylthio 2-oxobutyrate [inside] (rxn29353; gapfilling)
13(S)-HPOT [outside] <=> 13(S)-HPOT [inside] (rxn29354; gapfilling)
12,13(S)-EOT [outside] <=> 12,13(S)-EOT [inside] (rxn29355; gapfilling)
12-OPDA [outside] <=> 12-OPDA [inside] (rxn29356; gapfilling)
OPC-8:0 [outside] <=> OPC-8:0 [inside] (rxn29357; gapfilling)
Geranic acid [outside] <=> Geranic acid [inside] (rxn29358; gapfilling)
HPA [outside] <=> HPA [inside] (rxn29359; gapfilling)
Petroselinic acid [outside] <=> Petroselinic acid [inside] (rxn29360; gapfilling)
3,5-tetradecadienoate [outside] <=> 3,5-tetradecadienoate [inside] (rxn29361; gapfilling)
Octadec-9-ene-1,18-dioic-acid [outside] <=> Octadec-9-ene-1,18-dioic-acid [inside] (rxn29363; gapfilling)
p-hydroxyphenylpyruvate [outside] <=> p-hydroxyphenylpyruvate [inside] (rxn29364; gapfilling)
D-threo-Isocitric acid [outside] <=> D-threo-Isocitric acid [inside] (rxn29365; gapfilling)
Amino-Acids-20 [outside] <=> Amino-Acids-20 [inside] (rxn29366; gapfilling)
Deoxynojirimycin [outside] <=> Deoxynojirimycin [inside] (rxn29367; gapfilling)
1-deoxyxylonojirimycin [outside] <=> 1-deoxyxylonojirimycin [inside] (rxn29368; gapfilling)
Thyminose [outside] <=> Thyminose [inside] (rxn29369; gapfilling)
4-amino-4-deoxy-L-arabinose [outside] <=> 4-amino-4-deoxy-L-arabinose [inside] (rxn29370; gapfilling)
allolactose [outside] <=> allolactose [inside] (rxn29371; gapfilling)
D-Altrose [outside] <=> D-Altrose [inside] (rxn29373; gapfilling)
D-Apiose [outside] <=> D-Apiose [inside] (rxn29374; gapfilling)
alpha-L-arabinopyranose [outside] <=> alpha-L-arabinopyranose [inside] (rxn29375; gapfilling)
beta-L-arabinopyranose [outside] <=> beta-L-arabinopyranose [inside] (rxn29376; gapfilling)
beta-Cellobiose [outside] <=> beta-Cellobiose [inside] (rxn29377; gapfilling)
Kanosamine [outside] <=> Kanosamine [inside] (rxn29379; gapfilling)
(1,6)-beta-galactobiose [outside] <=> (1,6)-beta-galactobiose [inside] (rxn29381; gapfilling)
trigalacturonate [outside] <=> trigalacturonate [inside] (rxn29382; gapfilling)
UDP-2,3-diacetamido-2,3-dideoxy-alpha-D-glucuronate [outside] <=> UDP-2,3-diacetamido-2,3-dideoxy-alpha-D-glucuronate [inside] (rxn29383; gapfilling)
UDP-2,3-diacetamido-2,3-dideoxy-alpha-D-mannuronate [outside] <=> UDP-2,3-diacetamido-2,3-dideoxy-alpha-D-mannuronate [inside] (rxn29384; gapfilling)
alpha-L-fucopyranose [outside] <=> alpha-L-fucopyranose [inside] (rxn29385; gapfilling)
alpha-D-Aldosyl beta-D-fructoside [outside] <=> alpha-D-Aldosyl beta-D-fructoside [inside] (rxn29386; gapfilling)
alpha-D-Gal-(1->3)-alpha-D-Gal-(1->2)-beta-D-Fru [outside] <=> alpha-D-Gal-(1->3)-alpha-D-Gal-(1->2)-beta-D-Fru [inside] (rxn29388; gapfilling)
Mannosylfructose 6-phosphate [outside] <=> Mannosylfructose 6-phosphate [inside] (rxn29389; gapfilling)
Mannosylfructose [outside] <=> Mannosylfructose [inside] (rxn29390; gapfilling)
alpha-D-fructofuranose [outside] <=> alpha-D-fructofuranose [inside] (rxn29391; gapfilling)
Fructose(pyranose) [outside] <=> Fructose(pyranose) [inside] (rxn29392; gapfilling)
beta-D-fructopyranose [outside] <=> beta-D-fructopyranose [inside] (rxn29393; gapfilling)
alpha-L-fructopyranose [outside] <=> alpha-L-fructopyranose [inside] (rxn29394; gapfilling)
beta-L-fructopyranose [outside] <=> beta-L-fructopyranose [inside] (rxn29395; gapfilling)
alpha-L-fructofuranose [outside] <=> alpha-L-fructofuranose [inside] (rxn29396; gapfilling)
beta-L-fructofuranose [outside] <=> beta-L-fructofuranose [inside] (rxn29397; gapfilling)
Neuraminic acid [outside] <=> Neuraminic acid [inside] (rxn29398; gapfilling)
beta-D-Galactosyl-(1->4)-L-rhamnose [outside] <=> beta-D-Galactosyl-(1->4)-L-rhamnose [inside] (rxn29399; gapfilling)
beta-L-mannose [outside] <=> beta-L-mannose [inside] (rxn29400; gapfilling)
alpha-L-mannose [outside] <=> alpha-L-mannose [inside] (rxn29401; gapfilling)
Brachiose [outside] <=> Brachiose [inside] (rxn29402; gapfilling)
maltose-6-phosphate [outside] <=> maltose-6-phosphate [inside] (rxn29403; gapfilling)
D-Glucosyl-D-mannose [outside] <=> D-Glucosyl-D-mannose [inside] (rxn29404; gapfilling)
alpha-D-Lyxose [outside] <=> alpha-D-Lyxose [inside] (rxn29405; gapfilling)
D-Lyxitol [outside] <=> D-Lyxitol [inside] (rxn29406; gapfilling)
Lactulose [outside] <=> Lactulose [inside] (rxn29407; gapfilling)
D-Iditol [outside] <=> D-Iditol [inside] (rxn29408; gapfilling)
Gentiobiose [outside] <=> Gentiobiose [inside] (rxn29410; gapfilling)
L-Glucose [outside] <=> L-Glucose [inside] (rxn29411; gapfilling)
D-Mannosamine [outside] <=> D-Mannosamine [inside] (rxn29413; gapfilling)
Betadex [outside] <=> Betadex [inside] (rxn29414; gapfilling)
a-cyclodextrin [outside] <=> a-cyclodextrin [inside] (rxn29415; gapfilling)
cyclooctaamylose [outside] <=> cyclooctaamylose [inside] (rxn29416; gapfilling)
3-O-b-D-galactopyranosyl-D-arabinose [outside] <=> 3-O-b-D-galactopyranosyl-D-arabinose [inside] (rxn29417; gapfilling)
6-O-alpha-D-galactopyranosyl-D-gluconic acid [outside] <=> 6-O-alpha-D-galactopyranosyl-D-gluconic acid [inside] (rxn29418; gapfilling)
Sucralose [outside] <=> Sucralose [inside] (rxn29419; gapfilling)
2-Deoxy-D-galactose [outside] <=> 2-Deoxy-D-galactose [inside] (rxn29420; gapfilling)
L-ribose [outside] <=> L-ribose [inside] (rxn29421; gapfilling)
1-O-beta-D-glucopyranosyl-D-mannitol [outside] <=> 1-O-beta-D-glucopyranosyl-D-mannitol [inside] (rxn29422; gapfilling)
O-alpha-D-galactopyranosyl-(1->6)-O-alpha-D-galactopyranosyl-(1->2)-4-O-methyl-chiro-inositol [outside] <=> O-alpha-D-galactopyranosyl-(1->6)-O-alpha-D-galactopyranosyl-(1->2)-4-O-methyl-chiro-inositol [inside] (rxn29424; gapfilling)
Manninotriose [outside] <=> Manninotriose [inside] (rxn29427; gapfilling)
O-alpha-D-galactopyranosyl-(1->6)-O-alpha-D-galactopyranosyl-(1->2)-1D-chiro-inositol [outside] <=> O-alpha-D-galactopyranosyl-(1->6)-O-alpha-D-galactopyranosyl-(1->2)-1D-chiro-inositol [inside] (rxn29428; gapfilling)
fagopyritol B3 [outside] <=> fagopyritol B3 [inside] (rxn29429; gapfilling)
O-alpha-D-galactopyranosyl-(1->6)-O-alpha-D-galactopyranosyl-(1->3)-1D-chiro-inositol [outside] <=> O-alpha-D-galactopyranosyl-(1->6)-O-alpha-D-galactopyranosyl-(1->3)-1D-chiro-inositol [inside] (rxn29430; gapfilling)
O-alpha-D-galactopyranosyl-(1->6)-O-alpha-D-galactopyranosyl-(1->6)-O-alpha-D-galactopyranosyl-(1->3)-1D-chiro-inositol [outside] <=> O-alpha-D-galactopyranosyl-(1->6)-O-alpha-D-galactopyranosyl-(1->6)-O-alpha-D-galactopyranosyl-(1->3)-1D-chiro-inositol [inside] (rxn29431; gapfilling)